4-((4-(4-ethylphenyl)-2,2-dimethyl-(2H)-thiochromen-6-yl)ethynyl)benzoic acid
Homo sapiens, Comparative Toxicogenomics Database, MeSH C121616

Interactions in context:
- 4-((4-(4-ethylphenyl)-2,2-dimethyl-(2H)-thiochromen-6-yl)ethynyl)benzoic acid inhibits the reaction [Fenretinide results in increased activity of CASP2 protein] (PMID 16972258)
- 4-((4-(4-ethylphenyl)-2,2-dimethyl-(2H)-thiochromen-6-yl)ethynyl)benzoic acid inhibits the reaction [Fenretinide results in increased activity of CASP3 protein] (PMID 16972258)
- 4-((4-(4-ethylphenyl)-2,2-dimethyl-(2H)-thiochromen-6-yl)ethynyl)benzoic acid inhibits the reaction [Fenretinide results in increased expression of DDIT3 protein] (PMID 16972258)
- 4-((4-(4-ethylphenyl)-2,2-dimethyl-(2H)-thiochromen-6-yl)ethynyl)benzoic acid inhibits the reaction [Fenretinide results in increased expression of HMOX1 mRNA] (PMID 16972258)
- 4-((4-(4-ethylphenyl)-2,2-dimethyl-(2H)-thiochromen-6-yl)ethynyl)benzoic acid inhibits the reaction [Fenretinide results in increased expression of HMOX1 protein] (PMID 16972258)
- 4-((4-(4-ethylphenyl)-2,2-dimethyl-(2H)-thiochromen-6-yl)ethynyl)benzoic acid binds to and results in decreased activity of RARA protein (PMID 16178010)
- 4-((4-(4-ethylphenyl)-2,2-dimethyl-(2H)-thiochromen-6-yl)ethynyl)benzoic acid binds to and results in decreased activity of RARB protein (PMID 16178010)
- 4-((4-(4-ethylphenyl)-2,2-dimethyl-(2H)-thiochromen-6-yl)ethynyl)benzoic acid binds to and results in decreased activity of RARG protein (PMID 16178010)
- 4-((4-(4-ethylphenyl)-2,2-dimethyl-(2H)-thiochromen-6-yl)ethynyl)benzoic acid inhibits the reaction [4-(2-(5,6,7,8-tetrahydro-5,5,8,8-tetramethyl-2-naphthalenyl)-1-propenyl)benzoic acid results in increased activity of STS protein] (PMID 16178010)
- 4-((4-(4-ethylphenyl)-2,2-dimethyl-(2H)-thiochromen-6-yl)ethynyl)benzoic acid inhibits the reaction [AGN 195183 results in increased activity of STS protein] (PMID 16178010)
- 4-((4-(4-ethylphenyl)-2,2-dimethyl-(2H)-thiochromen-6-yl)ethynyl)benzoic acid inhibits the reaction [Tretinoin results in increased activity of STS protein] (PMID 16178010)
